Data on one enzyme class from the literature (BRENDA)
Reaction and mechanism in Pseudomonas putida: 3-methylxanthine + O2 + NAD(P)H + H+ = xanthine + NAD(P)+ + H2O + formaldehyde ((2)) [Summers 2011]; theobromine + O2 + NAD(P)H + H+ = 7-methylxanthine + NAD(P)+ + H2O + formaldehyde ((1)) [Summers 2011]
Natural substrates and products in Pseudomonas putida: 3-methylxanthine + O2 + NAD(P)H + H+ -> xanthine + NAD(P)+ + H2O + formaldehyde (the enzyme forms part of the degradation pathway of methylxanthines. The activity of the enzyme is dependent on electron transfer from NADH via a redox-center-dense Rieske reductase, NdmD) [Summers 2012]; theobromine + O2 + NAD(P)H + H+ -> 7-methylxanthine + NAD(P)+ + H2O + formaldehyde (the enzyme forms part of the degradation pathway of methylxanthines. The activity of the enzyme is dependent on electron transfer from NADH via a redox-center-dense Rieske reductase, NdmD) [Summers 2012]
Substrates and products in Pseudomonas putida: 3-methylxanthine + O2 + NAD(P)H + H+ -> xanthine + NAD(P)+ + H2O + formaldehyde [Summers 2011]; theobromine + O2 + NAD(P)H + H+ -> 7-methylxanthine + NAD(P)+ + H2O + formaldehyde [Summers 2011]; 3-methylxanthine + O2 + NADH + H+ -> xanthine + NAD+ + H2O + formaldehyde [Summers 2012]; caffeine + O2 + NADH + H+ -> paraxanthine + NAD+ + H2O + formaldehyde [Summers 2012]; theobromine + O2 + NADH + H+ -> 7-methylxanthine + NAD+ + H2O + formaldehyde (theobromine i.e. 3,7-dimethylxanthine) [Summers 2012]; theophylline + O2 + NADH + H+ -> 1-methylxanthine + NAD+ + H2O + formaldehyde [Summers 2012]
Cofactors in Pseudomonas putida: NADH (a reductase component with cytochrome c reductase activity transfers reducing equivalents from NAD(P)H to the enzyme. NADH is the preferred substrate of the reductase component. Activity with NADPH is only 22% of that with NADH) [Summers 2011]; NADPH (a reductase component with cytochrome c reductase activity transfers reducing equivalents from NAD(P)H to the enzyme. NADH is the preferred substrate of the reductase component. Activity with NADPH is only 22% of that with NADH) [Summers 2011]; NADH (electron transfer from NADH via a redox-center-dense Rieske reductase, NdmD) [Summers 2012]
Metals and ions in Pseudomonas putida: non-heme iron (a non-heme iron oxygenase) [Summers 2011]; non-heme iron (a non-heme iron oxygenase. Contains approximately 2 mol of acid labile sulfur and 2 mol of iron per mol of enzyme monomer) [Summers 2012]
KM in Pseudomonas putida: 0.022 mM for 3-Methylxanthine (pH 7.5, 30°C) [Summers 2012]; 0.025 mM for Theobromine (pH 7.5, 30°C) [Summers 2012]; 0.042 mM for Caffeine (pH 7.5, 30°C) [Summers 2012]; 0.17 mM for theophylline (pH 7.5, 30°C) [Summers 2012]
kcat in Pseudomonas putida: 0.0038 s-1 for Caffeine (pH 7.5, 30°C) [Summers 2012]; 0.0045 s-1 for theophylline (pH 7.5, 30°C) [Summers 2012]; 0.53 s-1 for 3-Methylxanthine (pH 7.5, 30°C) [Summers 2012]; 0.77 s-1 for Theobromine (pH 7.5, 30°C) [Summers 2012]
kcat/KM in Pseudomonas putida: 0.03 mM-1 s-1 for theophylline (pH 7.5, 30°C) [Summers 2012]; 0.09 mM-1 s-1 for Caffeine (pH 7.5, 30°C) [Summers 2012]; 24.1 mM-1 s-1 for 3-Methylxanthine (pH 7.5, 30°C) [Summers 2012]; 30.8 mM-1 s-1 for Theobromine (pH 7.5, 30°C) [Summers 2012]
Function in Pseudomonas putida: physiological function (the enzyme forms part of the degradation pathway of methylxanthines) [Summers 2012]
Subunits in Pseudomonas putida: the soluble N-demethylase holoenzyme is composed of two components, a reductase component with cytochrome c reductase activity (Ccr) and a two-subunit N-demethylase component (Ndm). Ndm, with a native molecular mass of 240000 Da, is composed of NdmA (40000 Da) and NdmB (35000 Da). Ccr transfers reducing equivalents from NAD(P)H to Ndm, which catalyses an oxygen-dependent N-demethylation of methylxanthines to xanthine, formaldehyde and water [Summers 2011]; x * 40900, calculated from sequence [Summers 2012]
Molecular weight in Pseudomonas putida: 40900 Da (x * 40900, calculated from sequence) [Summers 2012]
pH optimum in Pseudomonas putida: 7.5 (assay at) [Summers 2011, Summers 2012]
Temperature optimum in Pseudomonas putida: 30 °C (assay at) [Summers 2011, Summers 2012]
Cloning in Pseudomonas putida: His-tagged fusion protein, expression in Escherichia coli [Summers 2012]
Natural substrates and products in Pseudomonas putida CBB5: 3-methylxanthine + O2 + NAD(P)H + H+ -> xanthine + NAD(P)+ + H2O + formaldehyde (the enzyme forms part of the degradation pathway of methylxanthines. The activity of the enzyme is dependent on electron transfer from NADH via a redox-center-dense Rieske reductase, NdmD) [Summers 2012]; theobromine + O2 + NAD(P)H + H+ -> 7-methylxanthine + NAD(P)+ + H2O + formaldehyde (the enzyme forms part of the degradation pathway of methylxanthines. The activity of the enzyme is dependent on electron transfer from NADH via a redox-center-dense Rieske reductase, NdmD) [Summers 2012]
Substrates and products in Pseudomonas putida CBB5: 3-methylxanthine + O2 + NAD(P)H + H+ -> xanthine + NAD(P)+ + H2O + formaldehyde [Summers 2011]; theobromine + O2 + NAD(P)H + H+ -> 7-methylxanthine + NAD(P)+ + H2O + formaldehyde [Summers 2011]; 3-methylxanthine + O2 + NADH + H+ -> xanthine + NAD+ + H2O + formaldehyde [Summers 2012]; theobromine + O2 + NADH + H+ -> 7-methylxanthine + NAD+ + H2O + formaldehyde (theobromine i.e. 3,7-dimethylxanthine) [Summers 2012]; theophylline + O2 + NADH + H+ -> 1-methylxanthine + NAD+ + H2O + formaldehyde [Summers 2012]

Enzyme: EC 1.14.13.179: methylxanthine N3-demethylase.
Class: Oxidoreductases > Acting on paired donors, with incorporation or reduction of molecular oxygen > With NADH or NADPH as one donor, and incorporation of one atom of oxygen into the other donor
Synonyms: ndmB
KEGG pathways: Biosynthesis of secondary metabolites; Caffeine metabolism; Microbial metabolism in diverse environments
MetaCyc pathways: caffeine degradation I (main, plants); caffeine degradation III (bacteria, via demethylation); theophylline degradation
BRENDA pathways: purine metabolism
Protein in Pseudomonas putida: ndmB (H9N290) [Summers 2011, Summers 2012]
Names used in Pseudomonas putida: ndmB [Summers 2011, Summers 2012]
Protein in Pseudomonas putida CBB5: ndmB (H9N290) [Summers 2011, Summers 2012]

References:
[Summers 2011] Summers, R.M.; Louie, T.M.; Yu, C.L.; Subramanian, M. Characterization of a broad-specificity non-haem iron N-demethylase from Pseudomonas putida CBB5 capable of utilizing several purine alkaloids as sole carbon and nitrogen source (2011), Microbiology, 157, 583-592.
[Summers 2012] Summers, R.M.; Louie, T.M.; Yu, C.L.; Gakhar, L.; Louie, K.C.; Subramanian, M. Novel, highly specific N-demethylases enable bacteria to live on caffeine and related purine alkaloids (2012), J. Bacteriol., 194, 2041-2049.